Pathway figure: Biosynthetic pathway for GGOH in S
Paper: Overproduction of Geranylgeraniol by Metabolically Engineered Saccharomyces cerevisiae . Kenro Tokuhiro, et al. Appl Environ Microbiol. 2009 Sep;75(17):5536-5543. PMC2737941, F1
Candidate Homo sapiens genes, from OCR of the figure and alias matching: HMGB1, FES

Caption: Biosynthetic pathway for GGOH in S. cerevisiae. The solid arrows indicate the one-step conversions in the biosynthesis, and the dashed arrows indicate the several steps. Intermediates: HMG-CoA, 3-hydroxy-3-methylflutaryl coenzyme A; DMAPP, dimethylallyl diphosphate. Enzymes: HMG-R, HMG-coenzyme A reductase (encoded by the HMG1 gene); FPS, FPP synthase (ERG20).
